GudR regulon
Oceanobacillus iheyensis HTE831, RegPrecise 3

Biological process: Glucarate utilization; Galactarate utilization
Regulator family: GntR/Others
Regulator locus tag: OB2842
Regulog: GudR - Bacillales
Regulator type: Transcription factor
Regulation mode: repressor
Size: 7 genes in 1 operons
Method: comparative genomics reconstruction; positions are relative to the first gene's start codon

Regulated operons:
Operon gudR-kdgD-kgsD-tctB_Gud-tctA_Gud-tctC_Gud-gudD
  Site: TTTATTTGTCGGACAAATAAA at -90 (score 6.6)
  gudR (OB2842): Transcriptional regulator for glucarate/galactarate utilization, GntR family
  kdgD (OB2841): 5-dehydro-4-deoxyglucarate dehydratase (EC 4.2.1.41)
  kgsD (OB2840): Ketoglutarate semialdehyde dehydrogenase (EC 1.2.1.26)
  tctB_Gud (OB2839): Tripartite tricarboxylate transporter family small permease component, putative transporter for glucarate
  tctA_Gud (OB2838): Tripartite tricarboxylate transporter family large permease component, putative transporter for glucarate
  tctC_Gud (OB2837): Tripartite tricarboxylate transporter family receptor, putative transporter for glucarate
  gudD (OB2836): Glucarate dehydratase (EC 4.2.1.40)
